Curated chemical-gene interactions, Comparative Toxicogenomics Database
Organism: Oryctolagus cuniculus

The compound binds to protein:
- ACTG1 (PMID 17291982)
- PDGFRB (PMID 16527993)

The compound results in decreased activity of protein:
- MAPK1, MAPK3 (PMID 16527993)

Interactions in context:
- the compound inhibits the reaction [PDGFB protein results in increased phosphorylation of PDGFRB protein] (PMID 16527993)
- dinitrophenylhydrazine inhibits the reaction [the compound binds to PDGFRB protein] (PMID 16527993)
- Hydralazine inhibits the reaction [the compound binds to PDGFRB protein] (PMID 16527993)

Compound: 4-hydroxy-2-nonenal (MeSH C027576)
